3-acetonyl-1,6,8-trihydroxy-2-naphthaldehyde (cpd34035) in ModelSEED biochemistry

formula C14H12O5, charge 0, mass 260.246; SMILES CC(=O)Cc1cc2cc(O)cc(O)c2c(O)c1C=O; InChIKey RAGRHKLPMPOCSR-UHFFFAOYSA-N

Synonyms: 6-O-demethylfusarubinaldehyde

MetaCyc CPD-18181

Formed in:
- 2 H+ + NADH-P-OR-NOP + CPD-18195 <=> 2 H2O + ACP + NAD-P-OR-NOP + 3-acetonyl-1,6,8-trihydroxy-2-naphthaldehyde (rxn45650)
Consumed in:
- S-Adenosyl-L-methionine + 3-acetonyl-1,6,8-trihydroxy-2-naphthaldehyde <=> S-Adenosyl-homocysteine + H+ + fusarubinaldehyde (rxn43785)